2-Oxoglutarate + Acetyl-CoA <=> trans-Homoaconitate + CoA
KEGG reaction R08213

Equation:
2-Oxoglutarate + Acetyl-CoA <=> trans-Homoaconitate + CoA

Compounds:
* CoA (C00010, C21H36N7O16P3S)
* Acetyl-CoA (C00024, C23H38N7O17P3S)
* 2-Oxoglutarate (C00026, C5H6O5)
* trans-Homoaconitate (C16579, C7H8O6)

Substrate-product pairs:
* CoA / Acetyl-CoA (RC00004)
* 2-Oxoglutarate / trans-Homoaconitate (RC02149)

Orthologs:
* methanogen homocitrate synthase (aksA, K10977)

References:
* Howell DM et al. Identification of enzymes homologous to isocitrate dehydrogenase that are involved in coenzyme B and leucine biosynthesis in methanoarchaea. J Bacteriol 182:5013-6 (2000) PMID:10940051
